Aminosugar Metabolism in Homo sapiens
Subsystem of Bordbar2011_HumanErythrocyte_MetabolicNetwork (BioModels MODEL1106080000), a genome-scale metabolic model of Homo sapiens. It holds 9 reactions and 14 genes.

1. N-acetylglucosamine 2-epimerase (ACGAM2E), EC 5.1.3.8
   N-Acetyl-D-glucosamine <=> N-Acetyl-D-mannosamine  (cytoplasm)
   Genes: Renbp.1

2. N-Acetylneuraminate lyase (reversible) (ACNMLr)
   N-Acetylneuraminate <=> N-Acetyl-D-mannosamine + Pyruvate  (cytoplasm)
   Genes: Nans.1

3. N-acetyl-D-mannosamine kinase (AMANK), EC 2.7.1.60
   N-Acetyl-D-mannosamine + ATP => N-Acetyl-D-mannosamine 6-phosphate + ADP + H+  (cytoplasm)
   Genes: Nagk.1

4. N-Acetylneuraminate 9-phosphate pyruvate-lyase (pyruvate-phosphorylating) (ACNAM9PL), EC 2.5.1.57
   N-Acetyl-D-mannosamine 6-phosphate + H2O + Phosphoenolpyruvate => N-Acetylneuraminate 9-phosphate + Phosphate  (cytoplasm)
   Genes: Nans.1

5. N-Acetylneuraminate 9-phosphate phosphohydrolase (ACNAMPH), EC 3.1.3.29
   N-Acetylneuraminate 9-phosphate + H2O => N-Acetylneuraminate + Phosphate  (cytoplasm)
   Genes: Nanp.1

6. N-acetylglucosamine kinase (ACGAMK), EC 2.7.1.59
   N-Acetyl-D-glucosamine + ATP => N-Acetyl-D-glucosamine 6-phosphate + ADP + H+  (cytoplasm)
   Genes: Nagk.1

7. N-acetylglucosamine-6-phosphate deacetylase (AGDC), EC 3.5.1.25
   N-Acetyl-D-glucosamine 6-phosphate + H2O => Acetate + D-Glucosamine 6-phosphate  (cytoplasm)
   Genes: Cgi-14.1

8. glucosamine-6-phosphate deaminase (G6PDA), EC 3.5.99.6
   D-Glucosamine 6-phosphate + H2O => D-Fructose 6-phosphate + Ammonium  (cytoplasm)
   Genes: Gnpda1.1

9. hexokinase (D-glucosamine:ATP) (HEX10), EC 2.7.1.1, 2.7.1.8
   ATP + D-Glucosamine => ADP + D-Glucosamine 6-phosphate + H+  (cytoplasm)
   Genes: Hk1.3 or Hk1.2 or Hk1.5 or Flj22761.1 or Hk2.1 or Hk1.4 or Hk3.1 or Hk1.1